Organism: Homo sapiens

Regulation collected from pathway and interaction resources:
1. ATM (Serine-protein kinase ATM) acts on [this gene product] [SPIKE; PMID 17525332]
2. MAPK1 (Mitogen-activated protein kinase 1) acts on [this gene product] [SIGNOR, iPTMnet; PMID 22028470]
3. Signalling regulators without a cited paper, each acts on [this gene product]: CDK1 [HPRD, PhosphoSite, iPTMnet, phosphoELM]
4. AR (Androgen receptor) regulates transcription of [this gene product] [HTRIdb; PMID 20610535]
5. Phosphorylation at Ser454 by CDK1 [HPRD, PhosphoSite, phosphoELM]
6. Phosphorylation at Thr844 by MAPK1 [SIGNOR; PMID 22028470]
7. Binding partners, no direction known: ATXN1 [HPRD, SPIKE; PMID 16713569]; FXR2 [HINT, HuRI, IntAct; PMID 37059803, 32296183]; PLXNA2 [HPRD, SPIKE; PMID 12421765, 16713569]; PRRC2A [HPRD, SPIKE; PMID 14667819, 16713569]

Intercellular roles and location: intracellular

Target: UBAP2L
Identifier: Q14157
Protein name: Ubiquitin-associated protein 2-like